MNXR159301: 2-lysophosphatidylcholine O-acyl transferase (18:1(9Z)/20:3(8Z,11Z,14Z))

Reaction: 1-18:1(9Z)-2-lysophosphatidylcholine (MNXM1091652) + (8Z,11Z,14Z)-eicosatrienoyl-CoA (MNXM1104037) = Phosphatidylcholine(18:1(9Z)/20:3(8Z,11Z,14Z)) (MNXM1093771) + CoA (MNXM727276)
Not balanced or not checked.
Compounds:
- 1-18:1(9Z)-2-lysophosphatidylcholine (MNXM1091652; biggM:1agpc181)
- (8Z,11Z,14Z)-eicosatrienoyl-CoA (MNXM1104037; chebi:74264), C41H64N7O17P3S, charge -4, SMILES CCCCC/C=C\C/C=C\C/C=C\CCCCCCC(=O)SCCNC(=O)CCNC(=O)[C@H](O)C(C)(C)COP(=O)([O-])OP(=O)([O-])OC[C@H]1O[C@@H](N2C=NC3=C2N=CN=C3N)[C@H](O)[C@@H]1OP(=O)([O-])[O-]
- Phosphatidylcholine(18:1(9Z)/20:3(8Z,11Z,14Z)) (MNXM1093771; biggM:pc1819Z203n6)
- CoA (MNXM727276; chebi:57287), C21H32N7O16P3S, charge -4, SMILES CC(C)(COP(=O)([O-])OP(=O)([O-])OC[C@H]1O[C@@H](N2C=NC3=C2N=CN=C3N)[C@H](O)[C@@H]1OP(=O)([O-])[O-])[C@@H](O)C(=O)NCCC(=O)NCCS

The same reaction in each source database:
- BiGG LPCAT_OLE_DGLA_sn2_c (2-lysophosphatidylcholine O-acyl transferase (18:1(9Z)/20:3(8Z,11Z,14Z))): Coenzyme A + Phosphatidylcholine(18:1(9Z)/20:3(8Z,11Z,14Z)) = Dihomo-gamma-linolenyl coenzyme A + 1-18:1(9Z)-2-lysophosphatidylcholine
